# (2R)-hydroxy-carboxylate:acceptor oxidoreductase
KEGG reaction R07155

## Equation
(R)-2-Hydroxyacid + Acceptor <=> 2-Oxo acid + Reduced acceptor

## Compounds
* Acceptor (C00028)
* Reduced acceptor (C00030)
* 2-Oxo acid (C00161, C2HO3R)
* (R)-2-Hydroxyacid (C02489, C2H3O3R)

## Substrate-product pairs
* 2-Oxo acid / (R)-2-Hydroxyacid (RC00501)

## Enzymes
* 2-oxo-acid reductase (EC 1.1.99.30)

## Cross-references
* RHEA: 23667
